Organism: Homo sapiens
Source: DisGeNet, disease

Members (17):
1. AFG3L2, ATN1, CERS1, CHD2, CLN6, EPM2A, GOSR2, KCNC1, LMNB2, NEU1, NHLRC1, PRDM8, PRNP, SACS, SERPINI1, TBC1D24, TSC1

Category: Familial Progressive Myoclonic Epilepsy